hsa-miR-335*
Organism: Homo sapiens
Identifier: MIMAT0004703

Regulation collected from pathway and interaction resources:
- CREB1 (Cyclic AMP-responsive element-binding protein 1) induces transcription of hsa-miR-335* [TransmiR; PMID 23696749]
- EGR1 (Early growth response protein 1) regulates transcription of hsa-miR-335* [TransmiR; PMID 20811575]
- MYCN (N-myc proto-oncogene protein) represses transcription of hsa-miR-335* [TransmiR; PMID 22382496]
- SOX10 (Transcription factor SOX-10) induces transcription of hsa-miR-335* [TransmiR; PMID 28370559]
- ZEB1 (Zinc finger E-box-binding homeobox 1) represses transcription of hsa-miR-335* [TransmiR; PMID 22908280]
- ZEB2 (Zinc finger E-box-binding homeobox 2) represses transcription of hsa-miR-335* [TransmiR; PMID 22908280]